Reaction: Phosphatidylserine (MNXM1108036) = phosphatidylethanolamine (MNXM115) + CO2 (MNXM13)
Mass and charge balanced.
Compounds:
- Phosphatidylserine (MNXM1108036; keggC:C02737), C8H12NO10P*2, charge 0, SMILES [*]C(=O)OCC(COP(=O)(O)OC[C@H](N)C(=O)O)OC([*])=O
- phosphatidylethanolamine (MNXM115; chebi:16038), C7H12NO8P*2, charge 0, SMILES [*]C(=O)OCC(COP(=O)(O)OCCN)OC([*])=O
- CO2 (MNXM13; chebi:16526), CO2, charge 0, SMILES O=C=O

The same reaction in each source database:
- KEGG: Phosphatidylserine <=> Phosphatidylethanolamine + CO2

Names: phsophatidyl-L-serine carboxy-lyase; phosphatidylserine decarboxylase
EC numbers: 4.1.1.65 (phosphatidylserine decarboxylase)
Source identifiers: KEGG R02055
MetaNetX MNXR192020
